A biosynthetic gene cluster
Organism: Photorhabdus asymbiotica subsp. asymbiotica ATCC 43949 (NCBI taxon 553480)
Biosynthetic class: ribosomal, RiPP (RiPP type other; Darobactin homolog)
Locus: FM162591.1, positions 1301726-1304139. Evidence linking the locus to the compound: Heterologous expression [doi:10.1021/jacs.3c04355]; Enzymatic assays [doi:10.1021/jacs.3c04355]
Annotation: completeness complete, quality questionable, entry retired (validation failed).

genome ID was not provided in the original paper (doi:10.1021/jacs.3c04355), thus GenBank genome ID was recovered through search for the corresponding genome of the referred protein ID as provided in the paper for the key biosynthesis enzyme pasB (WP_012777319.1)

Operon: pasA, pasC, pasB

References: doi:10.1021/jacs.3c04355

This cluster makes Photorhaptin A (MIBiG BGC0002997).

Compounds
- Photorhaptin A: C39H47N9O8, 769.8600 Da; class Macrocyclic; moieties biaryl ether bridge; SMILES N[C@@H](CC1=CCc2c3cccc21)C(N[C@@H]([C@H](O)C)C(N[C@@H]([C@H](O3)c4ccccc4)C(N[C@H](C(N[C@H](C(O)=O)Cc5ccccc5)=O)CCCNC(N)=N)=O)=O)=O; structure evidence: NMR [doi:10.1021/jacs.3c04355]; Mass spectrometry [doi:10.1021/jacs.3c04355]